# fiu outer membrane transporter complex
Organism: Escherichia coli K-12
Complex Portal accession: CPX-3580
Also called: Iron (III) hydroxamate ABC transporter; Ferric coprogen receptor complex
Assembly: Heteroundecamer

A member of the TonB-dependent transporter family (TBDTs) which binds and then transports ions (probably ferric) complexed to sideraphores across the outer membrane. Sideraphore transport requires an outer membrane receptor (fiu), which is relatively specific for its ligand. The ligand-bound receptor then physically interacts with the TonB protein. TBDTs are energy-dependent gated channels that usually transport large metal complexes which cannot fit through porins, and are too scarce to enter by mass-action-driven transport. Energy-dependent uptake through TBDTs requires interaction with tonB in complex with exbB and exbD in the inner membrane, ExbBD. TonB undergoes rapid energized movement driven by ExbBD which harvests the electrochemical force from the electrochemical proton gradient created by the proton gradient across the inner membrane and convert it into rotational motion. Hence, TonB may pull or twist the N-termini of TBDTs to promote transport of substrates into the periplasm. ATP-binding-cassette (ABC) transporters subsequently move the ion-siderophore through the periplasm and inner membrane.

Properties: The lumen of fiu, a 22-stranded beta-barrel outer membrane protein, is blocked by an N-terminal plug, or cork, domain preventing passive transit of ferricion-siderophore. The binding of an ion-sideraphore induces an allosteric rearrangement of the plug domain, releasing a conserved motif, the Ton-box into the periplasmic space, where it forms a 1:1 complex. The transmembrane helix at the N-terminus of TonB forms a complex with exbB and exbD, which form the proton channel that energizes uptake through TonB. Pentameric and hexameric exbB complexes coexist in detergent micelles and within lipid bilayers, and the ratio of the hexamer to the pentamer increases with pH, similar to the pH dependence of the macroscopic channel conductance. This, and the channel volume of the respective assemblies suggests that the pentamer is less active and the hexamer more active.

Gene Ontology: membrane (GO:0016020); transmembrane transporter complex (GO:1902495); ferric iron binding (GO:0008199); high-affinity ferric iron transmembrane transporter activity (GO:0015092); ferric iron transmembrane transporter activity (GO:0015091); siderophore transmembrane transporter activity (GO:0015343); cellular iron ion homeostasis (GO:0006879)

Components:
- tonB (Protein TonB, UniProt P02929), 1 copy
- exbB (Biopolymer transport protein ExbB, UniProt P0ABU7), 3 copies
- exbD (Biopolymer transport protein ExbD, UniProt P0ABV2), 6 copies
- fiu (Catecholate siderophore receptor Fiu, UniProt P75780), 1 copy

PDB structures: 5sv1, 5zfp, 5zfu, 5zfv
Evidence: biological system reconstruction evidence based on inference from background scientific knowledge used in manual assertion (ECO:0005547)
References: PMID 20420522